# LAMP3
Organism: Homo sapiens
Identifier: Q9UQV4
Protein name: Lysosome-associated membrane glycoprotein 3

Regulation collected from pathway and interaction resources:
1. ATF4 (Cyclic AMP-dependent transcription factor ATF-4) induces transcription of LAMP3 [GOA; PMID 25681212]
2. hsa-miR-205-3p targets the mRNA of LAMP3 [ncRDeathDB; PMID 24370341]
3. hsa-miR-205-5p targets the mRNA of LAMP3 [ncRDeathDB; PMID 24370341]

Intercellular roles and location: cell surface, extracellular, intracellular, plasma membrane transmembrane, receptor, transmembrane, transmembrane predicted